EC 4.1.1.17: ornithine decarboxylase (BRENDA) (part 5 of 10)
Reaction: L-ornithine = putrescine + CO2

Protein in Rattus norvegicus: studied in [Kitani 1988, Seely 1985, Flamigni 1984, Kitani 1984, Hayashi 1983a, Hayashi 1983b, Kitani 1981, Ono 1972, Hu 1987, Kuehn 1983, Miyamoto 1989, Moyano 1990, Persson 1983, Bauer 2001, Bartolome 1999, Seidel 2001, Babu 2003, Gaboriau 2005, Shantz 2007, Hoeytoe 2007, Wei 2008a, Svensson 2008, Govoni 2010, Maekitie 2009a, Ivanov 2010]; studied in [Correa-Basurto 2009, Zhao 2009, Matsuoka 2009, Aksyonova 2010]; Odc1 (P09057) [Lee 2001b, Ohtake 2008b, Ehrnstroem 2008b]; male Wistar rats [Ohtake 2008a, Ehrnstroem 2008a]; estrogenized female rats and castrated male and female rats [Bordallo 2008]
Natural substrates and products in Rattus norvegicus: L-Orn -> ? (induced in mammary gland of fasted lactating rats by administration of 1,3-diaminopropan-2-ol) [Hu 1987]; L-ornithine -> putrescine + CO2 [Lee 2001b, Bartolome 1999, Hoeytoe 2007, Ohtake 2008a, Bordallo 2008, Maekitie 2009a, Ivanov 2010, Correa-Basurto 2009, Zhao 2009, Matsuoka 2009, Ohtake 2008b, Ehrnstroem 2008b]; L-ornithine -> putrescine + CO2 (first step in polyamine biosynthesis) [Bauer 2001]; L-ornithine -> putrescine + CO2 (involved in polyamine biosynthesis) [Seidel 2001, Babu 2003]; L-ornithine -> putrescine + CO2 (first enzyme in polyamine biosynthesis, the unique and tight regulation of the enzyme occurs at the levels of transcription, translation and protein degradation, dysregulation of ornithine decarboxylase during oncogenic transformation regulation occurs at the levels of transcription, translation and protein degradation, mechanisms and therapeutic potential, overview, ODC induction as a necessary step in MEK-induced tumorigenesis, enzyme inhibition reduces tumor growth, synergistic or additive effects with vindesine or doxorubicin, overview) [Shantz 2007]; the Raf/MEK/ERK pathway is involved in the regulation of ODC during skin tumorigenesis, overview [Shantz 2007]; during liver regeneration from 70% partial hepatectomy, ODC produces newly synthesized spermidine, the inhibition of Gln-Lys bond production by the preferential formation of protein-spermidine bonds leads to an increase in DNA synthesis. Gln-Lys bond formation is catalyzed by transglutaminase 2 as a post-translational modification of proteins [Ohtake 2008a]; ODC is the first and rate limiting enzyme in the synthesis of polyamines, which are essential for normal cell growth, the induction of the enzyme by interleukines 4 and 13 is involved in upregulation of kinases ERK, PI3K, and PKA, and in cell proliferation, overview. Dexamethasone, ERK, MEK, and PI3K pathways are involved in the regulation of ODC, overview [Wei 2008a]; L-ornithine -> putrescine + CO2 (key enzyme of polyamine biosynthesis, essential role of the polyamines in cancer cell adaptation to hypoxic stress, effects of hypoxia on the polyamine system in cancer cells, overview. Compensatory up-regulation of polyamine transport on inhibition of ODC) [Svensson 2008]; 5alpha-dihydrotestosterone -> ? (administration of 0.1 mM to the heart elicits a significant increase in ornithine decarboxylase activity in the left atrium of control male rats, that tends to decrease in gonadectomized rats, the effect is significant for female rats. Testosterone plasma levels positively correlate with the gradient of modifications of ornithine decarboxylase activity elicited by 5alpha-dihydrotestosterone exposure) [Bordallo 2008]
Natural substrates and products in Rattus norvegicus: ornithine decarboxylase is a cancer related protein. ODC is the key enzyme in polyamine synthesis and a regulator of cell proliferation. In gastric mucosal inflammation, induced by NaHCO3 feeding, ODC expression and activity is increased correlated to enhanced cell proliferation, overview [Ehrnstroem 2008a]
Substrates and products in Rattus norvegicus: L-Orn -> Putrescine + CO2 [Kitani 1988, Seely 1985, Flamigni 1984, Kitani 1984, Hayashi 1983a, Hayashi 1983b, Kitani 1981, Ono 1972, Hu 1987, Kuehn 1983, Miyamoto 1989, Moyano 1990, Persson 1983]; L-ornithine -> putrescine + CO2 [Bauer 2001, Seidel 2001, Babu 2003, Shantz 2007, Svensson 2008, Govoni 2010]
Cofactors in Rattus norvegicus: pyridoxal 5'-phosphate (Km: 0.00009 mM) [Flamigni 1984]; pyridoxal 5'-phosphate (firmly bound to the native enzyme) [Flamigni 1984]; pyridoxal 5'-phosphate [Lee 2001b, Bauer 2001, Seidel 2001, Shantz 2007, Hoeytoe 2007, Ohtake 2008a, Wei 2008a, Svensson 2008, Bordallo 2008, Govoni 2010, Maekitie 2009a, Correa-Basurto 2009, Zhao 2009, Matsuoka 2009, Ohtake 2008b, Ehrnstroem 2008b]; pyridoxal 5'-phosphate (dependent on) [Ivanov 2010]
Activators (+) in Rattus norvegicus: 2-mercaptoethanol [Ono 1972]; dithiothreitol (increases activity) [Ono 1972]; ODC induction, e.g. in response to the tumor promoter 12-O-tetradecanoylphorbol-13-acetate, is a necessary step in MEK-induced tumorigenesis, ODC is induced during carcinogenesis by a variety of oncogenic stimuli, overview [Shantz 2007]; the enzyme is induced by interleukines 4 and 13, the induction is decreased by MAPK kinase PKA and P3IK inhibitors [Wei 2008a]; carbonate ions increase the ODC enzyme expression [Ehrnstroem 2008a]; antizyme inhibitors are homologs of ODC that have lost their decarboxylation activity but have retained their ability to bind the ODC inhibitor antizyme, in most cases even more tightly than ODC [Ivanov 2010]
Inhibitors (-) in Rattus norvegicus: D-Orn [Kitani 1988]; putrescine [Kitani 1988, Ono 1972, Miyamoto 1989]; Lys (competitive) [Flamigni 1984]; putrescine (competitive) [Flamigni 1984]; Na+ (NaCl) [Kitani 1984]; D-Orn (weak) [Ono 1972]; histamine [Ono 1972]; Isonicotinic acid hydrazide [Ono 1972]; L-canaline [Ono 1972]; spermidine (weak) [Ono 1972]; spermine [Ono 1972]; Ornithine decarboxylase antizyme (noncompetitive with respect to Orn, plays a role in the regulation of ornithine decarboxylase in mammary gland under physiological conditions) [Hu 1987]; 1,4-Dimethylputrescine (none of the three isomers, meso, +, and - inhibits in vitro, but strongly inhibits in vivo in rats or in H-35 hepatoma cells) [Moyano 1990]; 4-chloromercuribenzoate (0.01 mM, 99% inhibition) [Lee 2001b]; 5,5'-dithiobis(2-nitrobenzoic acid) (0.01 mM, 98% inhibition) [Lee 2001b]; ethyl[dimethylaminopropyl]carbodiimide (1.0 mM, 52% inhibition) [Lee 2001b]; MTA (1 mM, 70% inhibition) [Lee 2001b]; N-ethylmaleimide (0.01 mM, 99% inhibition) [Lee 2001b]; Phenylglyoxal (1.0 mM, 71% inhibition) [Lee 2001b]; putrescine (1 mM, 63% inhibition) [Lee 2001b]; Salicylaldehyde (1.0 mM, 82% inhibition) [Lee 2001b]; 1-diethyl-2-hydroxy-2-nitroso-hydrazine (nitric oxide donor, inhibition via S-nitrosylation of Cys360 in the active site of ODC) [Bauer 2001]; S-nitrosoglutathione (inhibition likely via S-transnitrosation) [Bauer 2001]; subcutaneous injection of 10 mg of dexamethasone/kg body weight decreases significantly the basal levels of lung ODC activity [Bartolome 1999]; peroxynitrite (0.1 mM, 50% inhibition, almost complete inhibition above 1 mM, nitration of tyrosine residues) [Seidel 2001]; alpha-difluoromethylornithine (i.e. DFMO, irreversible inactivator, antitumor action of ODC inhibition using DFMO, chemopreventive effects, DFMO provides significant protection against 7,12-dimethylbenz[a]-anthracene-induced mammary carcinogenesis, overview) [Shantz 2007]; antizyme (an important endogenous regulator of ODC and polyamine homeostasis, overview, the wild type form of ODC has an extremely short half life of 20-30 min, and its degradation is mediated by antizyme, which binds to the monomeric form of ODC, preventing formation of the enzymatically active homodimer, and then targets ODC for degradation) [Shantz 2007]; inhibition of ODC activity reverts the transformation of cells in vitro and reduces tumor growth [Shantz 2007]; serum deprivation reduces enzyme activity by 97.2% and by 87.0% in C6 cells, overview, enzyme activity is affected in primary astrocytes but not in secondary cell lines exposed to 872 MHz RF radiation, overview [Hoeytoe 2007]
Inhibitors (-) in Rattus norvegicus: retinoic acid suppresses the enzyme expression [Ohtake 2008a]; Ly-294002 (a PI3K inhibitor) [Wei 2008a]; ODC is inhibited by MAPK kinase, PKA, and PI3K inhibitors [Wei 2008a]; PD-98059 (a MEK inhibitor) [Wei 2008a]; alpha-difluoromethylornithine (i.e. DFMO or eflornithine) [Svensson 2008]; hypoxia deminishes ODC expression [Svensson 2008]; alpha-difluoromethylornithine (specific and irreversible ODC inhibitor, complete inhibition at 0.1 mM) [Govoni 2010]; (2R)-2-amino-4-[(2-oxopropyl)amino]butanoic acid [Correa-Basurto 2009]; (2R)-2-amino-5-[(2-oxopropyl)amino]pentanoic acid [Correa-Basurto 2009]; (2S)-5-amino-2-hydrazinylpentanoic acid [Correa-Basurto 2009]; difluoro-methyl-ornithine [Correa-Basurto 2009]; monofluoro-methyl-ornithine [Correa-Basurto 2009]; N-delta-chloroacetyl-L-ornithine [Correa-Basurto 2009]
Ki in Rattus norvegicus: 0.00046 mM for (2S)-5-amino-2-hydrazinylpentanoic acid [Correa-Basurto 2009]
KM in Rattus norvegicus: 0.1 mM for L-Orn [Kitani 1988, Miyamoto 1989]; 0.09 mM for L-Orn (in presence of 2.9 mM dithiothreitol) [Flamigni 1984]; 0.06 mM for L-Orn (in 10 mM sodium phosphate buffer, pH 7.0) [Kitani 1984]; 0.6 mM for L-Orn (in presence of 0.25 M NaCl) [Kitani 1984]; 0.2 mM for L-Orn [Ono 1972]; 0.25 mM for L-ornithine [Correa-Basurto 2009]
Specific activity in Rattus norvegicus: 0.018 µmol/min/mg [Hayashi 1983b]; 1.038 µmol/min/mg [Kitani 1981]; 0.193 µmol/min/mg [Ono 1972]; assay for enzyme activity based on atmospheric pressure chemical ionization-mass spectrometry of dansylated putrescine [Gaboriau 2005]
Function in Rattus norvegicus: physiological function (ornithine decarboxylase regulates the activity and localization of rhoA via polyamination, ODC activity is needed for the maintenance of rhoA at the plasma membrane) [Maekitie 2009a]; physiological function (ODC catalyzes the synthesis of putrescine from ornithine and is a rate-limiting enzyme in polyamine biosynthesis. The enzyme is involved in cell growth and its activity increases rapidly and markedly in regenerating liver after partial hepatectomy. Ornithine, which is a substrate of ODC, is a key metabolite in the urea cycle and the first precursor of the polyamine pathway, it increases progressively in the liver of partially hepatectomized rats, as a consequence of the increased flow of metabolites through the urea cycle. Polyamines, ODC-catalyzed products, play important roles in cell growth and differentiation due to the modification of proteins and are good substrates of transglutaminase 2 (TG2). TG2 and ornithine decarboxylase conversely regulate cell growth and differentiation, overview) [Ohtake 2008b]; physiological function (Ornithine decarboxylase (ODC) is the key enzyme in polyamine synthesis and a regulator of cell proliferation. ODC enhances cell proliferation in the gastric mucosa) [Ehrnstroem 2008b]
Expression in Rattus norvegicus: up-regulated (ODC activity in H9c2 cells increases more than 2fold after 2 h of insulin treatment (200 nM)) [Govoni 2010]; no decrease in the ODC activity is detected after treatment with 0.2 mM monodansylcadaverine or cystamine [Maekitie 2009a]; up-regulated (cancerous cells display constitutively elevated ODC activity) [Maekitie 2009a]; up-regulated (protein kinase C stimulates polyamine biosynthesis through the induction of ornithine decarboxylase. Hearts preconditioned with three cycles of 5-min ischemia and 5-min reflow show an increase of ODC expression) [Zhao 2009]; the association of heterogenous nuclear ribonuclear protein U with c-Myc-Max complex is essential for ODC gene induction by growth stimulation [Matsuoka 2009]; down-regulated (the state of artificial hypobiosis in rats on decrease in the body temperature to 14.4-18.0°C during 3.0-3.5 h is accompanied by drops in the ODC activities in the neocortex and liver by 50-60% and in rapidly proliferating tissues (thymus, spleen, and small intestine mucosa) by 80% of the control value) [Aksyonova 2010]; up-regulated (the state of artificial hypobiosis in rats on decrease in the body temperature to 14.4-18.0°C during 3.0-3.5 h is accompanied by an increase in the ODC activity in kidney to 200% of the control level) [Aksyonova 2010]; down-regulated (retinoic acid suppresses ODC enzyme expression. In retinoic acid-untreated rat, ODC activity significantly increases with a peak at 1 day after partial hepatectomy, and declines thereafter. In retinoic acid-treated rats, the peak of its activity shifts to 2 days after partial hepatectomy and the amount of its peak activity is only two-thirds of that in retinoic acid-untreated rat at 1 day after partial hepatectomy) [Ohtake 2008b]; up-regulated (partial hepatectomy/liver regeneration induces ODC enzyme expression. In retinoic acid-untreated rat, ODC activity significantly increases with a peak at 1 day after partial hepatectomy, and declines thereafter. In retinoic acid-treated rats, the peak of its activity shifts to 2 days after partial hepatectomy and the amount of its peak activity is only two-thirds of that in retinoic acid-untreated rat at 1 day after partial hepatectomy) [Ohtake 2008b]; up-regulated (carbonate ions lead to increased expression of ODC with cancer-inducing effect) [Ehrnstroem 2008b]
Localisation in Rattus norvegicus: cytosol [Ohtake 2008a]; cytoplasm [Ehrnstroem 2008b]
Source tissue in Rattus norvegicus: liver [Kitani 1988, Hayashi 1983a, Hayashi 1983b, Ono 1972, Persson 1983, Ohtake 2008a, Correa-Basurto 2009, Aksyonova 2010, Ohtake 2008b]; liver (one enzyme form in liver and Morris hepatoma 7777 cells) [Seely 1985]; heart [Flamigni 1984, Zhao 2009]; liver (pretreated with thioacetamide) [Kitani 1981]; mammary gland [Hu 1987]; small intestine [Miyamoto 1989]; immunocytochemical localization of ornithine decarboxylase [Persson 1983]; placenta [Persson 1983]; AR4-2J cell (AR4-2J pancreatic tumor cells, which show increased phosphorylation of the eIF4E regulatory protein 4E-BP1 and high levels of eIF4E compared to normal cells, also exhibit increased translational initiation of ODC mRNA) [Shantz 2007]; hepatoma cell [Shantz 2007]; IEC-6 cell (intestinal epithelial cells) [Shantz 2007]; intestine [Shantz 2007]; skin [Shantz 2007]; astrocyte (primary cells) [Hoeytoe 2007]; brain [Hoeytoe 2007]; C6 glioma cell [Hoeytoe 2007]; glioblastoma cell [Hoeytoe 2007]; aorta [Wei 2008a]; vascular smooth muscle cell [Wei 2008a]; glioma cell [Svensson 2008]; heart (basal ornithine decarboxylase activity in isolated left atria shows differences in the four groups of animals studied, being higher in males than estrogenized females, and increased in both sexes by castration, though not significantly changed in females) [Bordallo 2008]; gastric cancer cell [Ehrnstroem 2008a]; gastric mucosa (positive nuclei in the junction) [Ehrnstroem 2008a]; H9c2 cell [Govoni 2010]; 3Y1-B clone 1 cell [Matsuoka 2009]; neocortex [Aksyonova 2010]; small intestine mucosa [Aksyonova 2010]; spleen [Aksyonova 2010]; thymus [Aksyonova 2010]; hepatocyte [Ohtake 2008b]; gastric cancer cell (relationship between expression level of the enzyme and mucosal proliferation, overview) [Ehrnstroem 2008b]; gastric mucosa (analysis of expression of the cancer-related protein ornithine decarboxylase (ODC) in nontransformed gastric mucosa, relationship between expression level of the enzyme and mucosal proliferation, overview) [Ehrnstroem 2008b]; immunohistochemic expression analysis of gene ODC, the ODC protein is detected mainly in the cytoplasm of the epithelial cells in all 3 groups of animals, i.e. unoperated rats, operated rats fed a normal diet, and operated rats given a carbonate-supplemented diet, also some stromal and inflammatory cells are positively stained, overview [Ehrnstroem 2008b]
Variants in Rattus norvegicus: C360A (2% of wild-type activity) [Bauer 2001]
Subunits in Rattus norvegicus: dimer (2 * 54000, SDS-PAGE) [Flamigni 1984]; monomer (1 * 55000, gel filtration in presence of 0.25 M NaCl) [Kitani 1984]; dimer (2 * 50000, SDS-PAGE) [Hayashi 1983b]; dimer (2 * 53000, SDS-PAGE) [Miyamoto 1989, Lee 2001b]; dimer (antizyme binds to the monomeric form of ODC, preventing formation of the enzymatically active homodimer, and then targets ODC for degradation) [Shantz 2007]
Molecular weight in Rattus norvegicus: 110000 Da [Kitani 1988]; 54000 Da (2 * 54000, SDS-PAGE) [Flamigni 1984]; 100000-110000 Da (gel filtration) [Flamigni 1984]; 55000 Da (gel filtration in presence of 0.25 M NaCl, 10 mM sodium phosphate buffer, pH 7.0, monomeric form) [Kitani 1984]; 150000 Da (gel filtration in presence of 10 mM sodium phosphate buffer, trimeric enzyme form) [Kitani 1984]; 250000 Da (gel filtration in presence of 1 mM sodium phosphate buffer, polymeric enzyme form) [Kitani 1984]; 50000 Da (2 * 50000, SDS-PAGE) [Hayashi 1983b]; 105000 Da (non-denaturing native PAGE) [Hayashi 1983b]; 100000 Da (gel filtration) [Ono 1972]; 53000 Da (2 * 53000, SDS-PAGE) [Miyamoto 1989, Lee 2001b]; 110000 Da (gel filtration) [Miyamoto 1989]; 106000 Da (native PAGE) [Lee 2001b]
pH optimum in Rattus norvegicus: 7 [Ono 1972]; 7.4 (assay at) [Hoeytoe 2007, Ohtake 2008a, Wei 2008a, Ohtake 2008b]; 7.5 (assay at) [Svensson 2008]; 7.2 (assay at) [Bordallo 2008]
Temperature optimum in Rattus norvegicus: 37 °C (assay at) [Hoeytoe 2007, Ohtake 2008a, Wei 2008a, Bordallo 2008, Ohtake 2008b]
Stability in Rattus norvegicus: formation of inactive forms in the absence of thiol-reducing agents [Seely 1985]; stabilized by 50% ethylene glycol or 0.1% Tween 80 [Kitani 1981]; repeated freezing and thawing results in progressive inactivation [Ono 1972]; the wild type form of ODC has an extremely short half life of 20-30 min, and its degradation is mediated by antizyme, which binds to the monomeric form of ODC, preventing formation of the enzymatically active homodimer, and then targets ODC for degradation [Shantz 2007]
Storage in Rattus norvegicus: -20°C, in presence of 0.03% Brij 35, stable for several weeks [Flamigni 1984]; -80°C, in presence of dithiothreitol, pyridoxal phosphate, and Tween 80 unless very dilute, stable for 2 weeks [Hayashi 1983b]; -20°C, 5 mM dithiothreitol, stable for at least 1 week [Ono 1972]
Cloning in Rattus norvegicus: expression in Escherichia coli [Lee 2001b, Bauer 2001, Seidel 2001]
Purification in Rattus norvegicus: recombinant ODC [Lee 2001b, Seidel 2001]; recombinnt ODC [Bauer 2001]
Renaturation in Rattus norvegicus: Tween 80, Triton X-100 or bovine serum albumin are effective in renaturation [Kitani 1981]
Names used in Rattus norvegicus: ODC [Lee 2001b, Bauer 2001, Bartolome 1999, Seidel 2001, Babu 2003, Shantz 2007, Hoeytoe 2007, Ohtake 2008a, Wei 2008a, Svensson 2008, Bordallo 2008, Ehrnstroem 2008a, Govoni 2010, Maekitie 2009a, Ivanov 2010, Correa-Basurto 2009, Zhao 2009, Matsuoka 2009, Aksyonova 2010, Ohtake 2008b, Ehrnstroem 2008b]; ODC1 [Ohtake 2008b]

Protein in Trypanosoma brucei: studied in [Phillips 1988, Phillips 1987, McCann 1983, Brooks 1997, Grishin 1996, Osterman 1999, Jackson 2003b, Ivanov 2010]; P07805 [Jackson 2000, Myers 2001, Jackson 2003a, Jackson 2004, Smithson 2010]; ssp. gambiense causing the West African form of sleeping sickness [Persson 2007]
Reaction and mechanism in Trypanosoma brucei: L-ornithine = putrescine + CO2 (mechanism, reaction proceeds via formation of a Schiff base intermediate) [Brooks 1997]
Natural substrates and products in Trypanosoma brucei: L-Orn -> ? (first step in polyamine biosynthesis) [McCann 1983]; L-Orn -> ? (key enzyme in polyamine metabolism) [Brooks 1997]; L-ornithine -> putrescine + CO2 [Osterman 1999, Jackson 2000, Myers 2001, Jackson 2003a, Ivanov 2010]; L-ornithine -> putrescine + CO2 (first step in polyamine biosynthesis) [Jackson 2003b]; L-ornithine -> putrescine + CO2 (ODC is a key enzyme in the polyamine biosynthetic pathway, polyamines are substrates for the synthesis of trypanothione, which is essential for the protection of the parasite against reactive oxygen species produced by the host) [Persson 2007]; ODC degradation is not triggered by ubiquitination, the polyamines induce the degradation of ODC by affecting the synthesis of antizyme, Trypanosoma brucei replicates extracellularly in the bloodstream of the host and is thus dependent on endogenous polyamines [Persson 2007]
Substrates and products in Trypanosoma brucei: L-Orn -> Putrescine + CO2 [Phillips 1988, Phillips 1987, McCann 1983, Brooks 1997, Grishin 1996]; L-ornithine -> putrescine + CO2 [Jackson 2003b, Jackson 2004, Persson 2007, Smithson 2010]
Cofactors in Trypanosoma brucei: pyridoxal 5'-phosphate (required) [Brooks 1997]; pyridoxal 5'-phosphate [Osterman 1999, Jackson 2000, Myers 2001, Jackson 2003a, Jackson 2003b, Smithson 2010]; pyridoxal 5'-phosphate (apparent Km-value in wild-type 150 nM, in mutant K294A 36 microM) [Jackson 2004]; pyridoxal 5'-phosphate (dependent on) [Ivanov 2010]
Activators (+) in Trypanosoma brucei: antizyme inhibitors are homologs of ODC that have lost their decarboxylation activity but have retained their ability to bind the ODC inhibitor antizyme, in most cases even more tightly than ODC [Ivanov 2010]
Inhibitors (-) in Trypanosoma brucei: alpha-DL-difluoromethylornithine (irreversibel) [Phillips 1988, Phillips 1987, McCann 1983]; the enzyme is an important target for antitrypanosomal chemotherapy [Phillips 1988]; treatment of protozoan diseases by inhibitors of ornithine decarboxylase [McCann 1983]; alpha-difluoromethylornithine [Jackson 2000]; geneticin (G418, weak non-competitive inhibition cs. L-ornithine) [Jackson 2003b]; alpha-difluoromethylornithine (an enzyme-activated irreversible inhibitor, effective sue to the slow turnover of the trypanosomatid enzyme) [Persson 2007]; 1H-indol-3-yl(morpholin-4-yl)acetonitrile [Smithson 2010]; 2-phenylethyl carbamimidothioate [Smithson 2010]; 3-(morpholin-4-ylmethyl)-1H-indole [Smithson 2010]; 4,4'-[pentane-1,5-diylbis(oxy)]dibenzenecarboximidamide [Smithson 2010]; alexidine [Smithson 2010]; benzene-1,3-diyldiethane-2,1-diyl dicarbamimidothioate [Smithson 2010]; benzene-1,4-diyldimethanediyl dicarbamimidothioate [Smithson 2010]; but-2-yne-1,4-diyl dicarbamimidothioate [Smithson 2010]; butane-1,4-diyl dicarbamimidothioate [Smithson 2010]; N-(4-ethoxy-1,3-benzothiazol-2-yl)-4-methoxybenzamide [Smithson 2010]; N-(4-ethoxy-1,3-benzothiazol-2-yl)-4-propoxybenzamide [Smithson 2010]; N-(4-ethoxy-1,3-benzothiazol-2-yl)benzamide [Smithson 2010]; N-(6-ethoxy-1,3-benzothiazol-2-yl)-4-propoxybenzamide [Smithson 2010]; pentane-1,5-diyl dicarbamimidothioate [Smithson 2010]; propane-1,3-diyl dicarbamimidothioate [Smithson 2010]
Ki in Trypanosoma brucei: 4.5 mM for geneticin (pH 8.0) [Jackson 2003b]; 8 mM for geneticin (pH 7.0) [Jackson 2003b]; 0.0027 mM for alexidine (at pH 7.5 and 37°C) [Smithson 2010]; 0.0036 mM for benzene-1,3-diyldiethane-2,1-diyl dicarbamimidothioate (at pH 7.5 and 37°C) [Smithson 2010]; 0.0102 mM for pentane-1,5-diyl dicarbamimidothioate (at pH 7.5 and 37°C) [Smithson 2010]; 0.014 mM for N-(4-ethoxy-1,3-benzothiazol-2-yl)-4-propoxybenzamide (at pH 7.5 and 37°C) [Smithson 2010]; 0.0271 mM for 1H-indol-3-yl(morpholin-4-yl)acetonitrile (at pH 7.5 and 37°C) [Smithson 2010]; 0.0288 mM for butane-1,4-diyl dicarbamimidothioate (at pH 7.5 and 37°C) [Smithson 2010]; 0.0289 mM for 4,4'-[pentane-1,5-diylbis(oxy)]dibenzenecarboximidamide (at pH 7.5 and 37°C) [Smithson 2010]; 0.1 mM for N-(6-ethoxy-1,3-benzothiazol-2-yl)-4-propoxybenzamide (Ki above 0.1 mM, at pH 7.5 and 37°C) [Smithson 2010]; 0.1 mM for N-(4-ethoxy-1,3-benzothiazol-2-yl)benzamide (Ki above 0.1 mM, at pH 7.5 and 37°C) [Smithson 2010]; 0.1 mM for N-(4-ethoxy-1,3-benzothiazol-2-yl)-4-methoxybenzamide (Ki above 0.1 mM, at pH 7.5 and 37°C) [Smithson 2010]; 0.1 mM for but-2-yne-1,4-diyl dicarbamimidothioate (Ki above 0.1 mM, at pH 7.5 and 37°C) [Smithson 2010]; 0.1 mM for propane-1,3-diyl dicarbamimidothioate (Ki above 0.1 mM, at pH 7.5 and 37°C) [Smithson 2010]; 0.1 mM for 2-phenylethyl carbamimidothioate (Ki above 0.1 mM, at pH 7.5 and 37°C) [Smithson 2010]; 0.1 mM for 3-(morpholin-4-ylmethyl)-1H-indole (Ki above 0.1 mM, at pH 7.5 and 37°C) [Smithson 2010]; 0.1 mM for benzene-1,4-diyldimethanediyl dicarbamimidothioate (Ki above 0.1 mM, at pH 7.5 and 37°C) [Smithson 2010]
IC50 in Trypanosoma brucei: 0.014 mM for benzene-1,3-diyldiethane-2,1-diyl dicarbamimidothioate (at pH 7.5 and 37°C) [Smithson 2010]; 0.0153 mM for pentane-1,5-diyl dicarbamimidothioate (at pH 7.5 and 37°C) [Smithson 2010]; 0.02 mM for 1H-indol-3-yl(morpholin-4-yl)acetonitrile (at pH 7.5 and 37°C) [Smithson 2010]; 0.024 mM for alexidine (at pH 7.5 and 37°C) [Smithson 2010]; 0.0303 mM for butane-1,4-diyl dicarbamimidothioate (at pH 7.5 and 37°C) [Smithson 2010]; 0.0342 mM for 4,4'-[pentane-1,5-diylbis(oxy)]dibenzenecarboximidamide (at pH 7.5 and 37°C) [Smithson 2010]; 0.0594 mM for N-(4-ethoxy-1,3-benzothiazol-2-yl)-4-propoxybenzamide (at pH 7.5 and 37°C) [Smithson 2010]; 0.075 mM for propane-1,3-diyl dicarbamimidothioate (at pH 7.5 and 37°C) [Smithson 2010]; 0.075 mM for benzene-1,4-diyldimethanediyl dicarbamimidothioate (at pH 7.5 and 37°C) [Smithson 2010]; 0.1 mM for N-(6-ethoxy-1,3-benzothiazol-2-yl)-4-propoxybenzamide (IC50 above 0.1 mM, at pH 7.5 and 37°C) [Smithson 2010]; 0.1 mM for N-(4-ethoxy-1,3-benzothiazol-2-yl)benzamide (IC50 above 0.1 mM, at pH 7.5 and 37°C) [Smithson 2010]; 0.1 mM for N-(4-ethoxy-1,3-benzothiazol-2-yl)-4-methoxybenzamide (IC50 above 0.1 mM, at pH 7.5 and 37°C) [Smithson 2010]; 0.1 mM for but-2-yne-1,4-diyl dicarbamimidothioate (IC50 above 0.1 mM, at pH 7.5 and 37°C) [Smithson 2010]; 0.1 mM for 2-phenylethyl carbamimidothioate (IC50 above 0.1 mM, at pH 7.5 and 37°C) [Smithson 2010]; 0.1 mM for 3-(morpholin-4-ylmethyl)-1H-indole (IC50 above 0.1 mM, at pH 7.5 and 37°C) [Smithson 2010]
KM in Trypanosoma brucei: 0.28 mM for L-Orn (native enzyme) [Phillips 1988]; 0.33 mM for L-Orn (recombinant enzyme) [Phillips 1988]; 0.18 mM for L-ornithine (K69R mutant) [Osterman 1999]; 0.4 mM for L-ornithine [Osterman 1999, Jackson 2000]; 0.054 mM for L-ornithine (C360S mutant) [Jackson 2000]; 0.1 mM for L-ornithine (C360A mutant) [Jackson 2000]; 0.49 mM for L-ornithine [Myers 2001]; 0.5 mM for L-ornithine [Jackson 2003a]; 0.37 mM for L-ornithine (wild-type, pH 8.0, 37°C) [Jackson 2004]; 43 mM for L-ornithine (mutant K294A, pH 8.0, 37°C) [Jackson 2004]; 0.27 mM for L-ornithine (mutant enzyme S396A, at pH 7.5 and 37°C) [Smithson 2010]; 0.37 mM for L-ornithine (wild type enzyme, at pH 7.5 and 37°C) [Smithson 2010]; 55.2 mM for L-ornithine (mutant enzyme D364E, at pH 7.5 and 37°C) [Smithson 2010]
kcat in Trypanosoma brucei: 15 s-1 for L-ornithine [Osterman 1999, Jackson 2000]; 9.4 s-1 for L-ornithine [Myers 2001, Jackson 2003a]; 3.5 s-1 for L-ornithine (mutant K294A, pH 8.0, 37°C) [Jackson 2004]; 15.4 s-1 for L-ornithine (wild-type, pH 8.0, 37°C) [Jackson 2004]; 0.015 s-1 for L-ornithine (mutant enzyme D364E, at pH 7.5 and 37°C) [Smithson 2010]; 7 s-1 for L-ornithine (wild type enzyme, at pH 7.5 and 37°C) [Smithson 2010]; 10 s-1 for L-ornithine (mutant enzyme S396A, at pH 7.5 and 37°C) [Smithson 2010]

References:
[Phillips 1988] Phillips, M.A.; Coffino, P.; Wang, C.C. Trypanosoma brucei ornithine decarboxylase: enzyme purification, characterization, and expression in Escherichia coli (1988), J. Biol. Chem., 263, 17933-17941.
[Kitani 1988] Kitani, T.; Fujisawa, H. Molecular properties of ornithine decarboxylase from mouse kidney. Detailed comparison with those of the enzyme from rat liver (1988), J. Biochem., 103, 547-553.
[Phillips 1987] Phillips, M.A.; Coffino, P.; Wang, C.C. Cloning and sequencing of the ornithine decarboxylase gene from Trypanosoma brucei. Implications for enzyme turnover and selective difluoromethylornithine inhibition (1987), J. Biol. Chem., 262, 8721-8727.
[Seely 1985] Seely, J.E.; Persson, L.; Sertich, G.J.; Pegg, A.E. Comparison of ornithine decarboxylase from rat liver, rat hepatoma and mouse kidney (1985), Biochem. J., 226, 577-586.
[Flamigni 1984] Flamigni, F.; Guarnieri, C.; Caldarera, C.M. Characterization of highly purified ornithine decarboxylase from rat heart (1984), Biochim. Biophys. Acta, 802, 245-252.
[Kitani 1984] Kitani, T.; Fujisawa, H. Influence of salts on the activity and the subunit structure of ornithine decarboxylase from rat liver (1984), Biochim. Biophys. Acta, 784, 164-167.
[Hayashi 1983a] Hayashi, S.I.; Fujita, K. Antizyme and antizyme inhibitor of ornithine decarboxylase (rat liver) (1983), Methods Enzymol., 94, 185-193.
[Hayashi 1983b] Hayashi, S.I.; Kameji, T. Ornithine decarboxylase (rat liver) (1983), Methods Enzymol., 94, 154-158.
[Kitani 1981] Kitani, T.; Fujisawa, H. Effects of detergent on ornithine decarboxylase from rat liver. Stabilization and renaturation (1981), Eur. J. Biochem., 119, 177-181.
[Ono 1972] Ono, M.; Inoue, H.; Suzuki, F.; Takeda, Y. Studies on ornithine decarboxylase from the liver of thioacetamide-treated rats (1972), Biochim. Biophys. Acta, 284, 285-297.
[Hu 1987] Hu, Y.W.; Brosnan, M.E. Properties of ornithine decarboxylase-antizyme from mammary gland of lactating rats (1987), Arch. Biochem. Biophys., 254, 637-641.
[McCann 1983] McCann, P.P.; Bacchi, C.J.; Hanson, W.L.; Nathan, H.C.; Hutner, S.H.; Sjoerdsma, A. Methods for the study of the treatment of protozoan diseases by inhibitors of ornithine decarboxylase (1983), Methods Enzymol., 94, 209-213.
[Kuehn 1983] Kuehn, G.D.; Atmar, V.; Daniels, G.R. Polyamine-dependent protein kinase from the slime mold Physarum polycephalum (1983), Methods Enzymol., 94, 147-154.
[Brooks 1997] Brooks, H.B.; Phillips, M.A. Characterization of the reaction mechanism for Trypanosoma brucei ornithine decarboxylase by multiwavelength stopped-flow spectroscopy (1997), Biochemistry, 36, 15147-15155.
[Miyamoto 1989] Miyamoto, K.; Oka, T.; Fujii, T.; Yamaji, M.; Minami, H.; Nakabou, Y.; Hagihira, H. Purification and some properties of rat intestinal ornithine decarboxylase (1989), J. Biochem., 106, 167-171.
[Moyano 1990] Moyano, N.; Frydman, J.; Buldain, G.; Ruiz, O.; Frydman, R.B. Inhibition of ornithine decarboxylase by the isomers of 1,4-dimethylputrescine (1990), J. Med. Chem., 33, 1969-1974.
[Grishin 1996] Grishin, N.V.; Osterman, A.L.; Goldsmith, E.J.; Phillips, M.A. Crystallization and preliminary X-ray studies of ornithine decarboxylase from Trypanosoma brucei (1996), Proteins Struct. Funct. Genet., 24, 272-273.
[Persson 1983] Persson, L.; Rosengren, E.; Sundler, F.; Uddman, R. Immunocytochemical localization of ornithine decarboxylase (1983), Methods Enzymol., 94, 166-169.
[Osterman 1999] Osterman, A.L.; Brooks, H.B.; Jackson, L.; Abbott, J.J.; Phillips, M.A. Lysine-69 plays a key role in catalysis by ornithine decarboxylase through acceleration of the Schiff base formation, decarboxylation, and product release steps (1999), Biochemistry, 38, 11814-11826.
[Jackson 2000] Jackson, L.K.; Brooks, H.B.; Osterman, A.L.; Goldsmith, E.J.; Phillips, M.A. Altering the reaction specificity of eukaryotic ornithine decarboxylase (2000), Biochemistry, 39, 11247-11257.
[Myers 2001] Myers, D.P.; Jackson, L.K.; Ipe, V.G.; Murphy, G.E.; Phillips, M.A. Long-range interactions in the dimer interface of ornithine decarboxylase are important for enzyme function (2001), Biochemistry, 40, 13230-13236.
[Jackson 2003a] Jackson, L.K.; Brooks, H.B.; Myers, D.P.; Phillips, M.A. Ornithine decarboxylase promotes catalysis by binding the carboxylate in a buried pocket containing phenylalanine 397 (2003), Biochemistry, 42, 2933-2940.
[Lee 2001b] Lee, Y.S.; Cho, Y.D. Comparison of biochemical and immunological properties between rat and Nicotiana glutinosa ornithine decarboxylase (2001), J. Biochem. Mol. Biol., 34, 408-414.
[Bauer 2001] Bauer, P.M.; Buga, G.M.; Fukuto, J.M.; Pegg, A.E.; Ignarro, L.J. Nitric oxide inhibits ornithine decarboxylase via S-nitrosylation of cysteine 360 in the active site of the enzyme (2001), J. Biol. Chem., 276, 34458-34464.
[Jackson 2003b] Jackson, L.K.; Goldsmith, E.J.; Phillips, M.A. X-ray structure determination of Trypanosoma brucei ornithine decarboxylase bound to D-ornithine and to G418: insights into substrate binding and ODC conformational flexibility (2003), J. Biol. Chem., 278, 22037-22043.
[Bartolome 1999] Bartolome, J.V.; Wang, S.; Greer, N.L.; Schanberg, S.M. Glucocorticoid regulation of ornithine decarboxylase in the postnatal rat lung (1999), Life Sci., 64, 895-904.
[Seidel 2001] Seidel, E.R.; Ragan, V.; Liu, L. Peroxynitrite inhibits the activity of ornithine decarboxylase (2001), Life Sci., 68, 1477-1483.
[Babu 2003] Babu, G.N.; Sailor, K.A.; Beck, J.; Sun, D.; Dempsey, R.J. Ornithine decarboxylase activity in in vivo and in vitro models of cerebral ischemia (2003), Neurochem. Res., 28, 1851-1857.
[Gaboriau 2005] Gaboriau, F.; Havouis, R.; Groussard, K.; Moulinoux, J.P.; Lescoat, G. Measurement of ornithine decarboxylase activity in cell extracts using mass spectrometry detection of dansylated putrescine (2005), Anal. Biochem., 341, 385-387.
[Jackson 2004] Jackson, L.K.; Baldwin, J.; Akella, R.; Goldsmith, E.J.; Phillips, M.A. Multiple active site conformations revealed by distant site mutation in ornithine decarboxylase (2004), Biochemistry, 43, 12990-12999.
[Shantz 2007] Shantz, L.M.; Levin, V.A. Regulation of ornithine decarboxylase during oncogenic transformation: mechanisms and therapeutic potential (2007), Amino Acids, 33, 213-223.
[Persson 2007] Persson, L. Ornithine decarboxylase and S-adenosylmethionine decarboxylase in trypanosomatids (2007), Biochem. Soc. Trans., 35, 314-317.
[Hoeytoe 2007] Hoeytoe, A.; Juutilainen, J.; Naarala, J. Ornithine decarboxylase activity is affected in primary astrocytes but not in secondary cell lines exposed to 872 MHz RF radiation (2007), Int. J. Radiat. Biol., 83, 367-374.
[Ohtake 2008a] Ohtake, Y.; Maruko, A.; Ohishi, N.; Kawaguchi, M.; Satoh, T.; Ohkubo, Y. Effect of retinoic acid on transglutaminase and ornithine decarboxylase activities during liver regeneration (2008), Cell Biochem. Funct., 26, 359-365.
[Wei 2008a] Wei, L.H.; Yang, Y.; Wu, G.; Ignarro, L.J. IL-4 and IL-13 upregulate ornithine decarboxylase expression by PI3K and MAP kinase pathways in vascular smooth muscle cells (2008), Am. J. Physiol. Cell Physiol., 294, C1198-C1205.
[Svensson 2008] Svensson, K.J.; Welch, J.E.; Kucharzewska, P.; Bengtson, P.; Bjurberg, M.; Pahlman, S.; Ten Dam, G.B.; Persson, L.; Belting, M. Hypoxia-mediated induction of the polyamine system provides opportunities for tumor growth inhibition by combined targeting of vascular endothelial growth factor and ornithine decarboxylase (2008), Cancer Res., 68, 9291-9301.
[Bordallo 2008] Bordallo, J.; Secades, L.; Bordallo, C.; Cantabrana, B.; Sanchez, M. Influence of gender and sex hormones on 5alpha-dihydrotestosterone elicited effect in isolated left atria of rats: role of beta-adrenoceptors and ornithine decarboxylase activity (2008), Eur. J. Pharmacol., 604, 103-110.
[Ehrnstroem 2008a] Ehrnstroem, R.A.; Bjursten, L.M.; Ljungberg, O.; Veress, B.; Haglund, M.E.; Lindstroem, C.G.; Andersson, T. Dietary supplementation with carbonate increases expression of ornithine decarboxylase and proliferation in gastric mucosa in a rat model of gastric cancer (2008), Int. J. Cancer, 122, 727-733.
[Govoni 2010] Govoni, M.; Bonavita, F.; Shantz, L.M.; Guarnieri, C.; Giordano, E. Overexpression of ornithine decarboxylase increases myogenic potential of H9c2 rat myoblasts (2010), Amino Acids, 38, 541-547.
[Maekitie 2009a] Maekitie, L.T.; Kanerva, K.; Andersson, L.C. Ornithine decarboxylase regulates the activity and localization of rhoA via polyamination (2009), Exp. Cell Res., 315, 1008-1014.
[Smithson 2010] Smithson, D.C.; Lee, J.; Shelat, A.A.; Phillips, M.A.; Guy, R.K. Discovery of potent and selective inhibitors of Trypanosoma brucei ornithine decarboxylase (2010), J. Biol. Chem., 285, 16771-16781.
[Ivanov 2010] Ivanov, I.P.; Firth, A.E.; Atkins, J.F. Recurrent emergence of catalytically inactive ornithine decarboxylase homologous forms that likely have regulatory function (2010), J. Mol. Evol., 70, 289-302.
[Correa-Basurto 2009] Correa-Basurto, J.; Rodríguez-Paez, L.; Aguiar-Moreno, E.; Lopez-Sanchez, P.; Espinoza-Fonseca, L.; Wong, C.; Trujillo-Ferrara, J. Computational and experimental evaluation of ornithine derivatives as ornithine decarboxylase inhibitors (2009), Med. Chem. Res., 18, 20-30.
[Zhao 2009] Zhao, Y.J.; Zhang, W.H.; Xu, C.Q.; Li, H.Z.; Wang, L.N.; Li, H.; Sun, Y.H.; Lin, Y.; Han, L.P.; Zhang, L.; Tian, Y.; Wang, R.; Yang, B.F.; Li, W.M. Involvement of the ornithine decarboxylase/polyamine system in precondition-induced cardioprotection through an interaction with PKC in rat hearts (2009), Mol. Cell. Biochem., 332, 135-144.
[Matsuoka 2009] Matsuoka, Y.; Uehara, N.; Tsubura, A. hnRNP U interacts with the c-Myc-Max complex on the E-box promoter region inducing the ornithine decarboxylase gene (2009), Oncol. Rep., 22, 249-255.
[Aksyonova 2010] Aksyonova, G.E.; Logvinovich, O.S.; Fialkovskaya, L.A.; Afanasyev, V.N.; Ignatev, D.A.; Kolomiytseva, I.K. Ornithine decarboxylase activity in rat organs and tissues under artificial hypobiosis (2010), Biochemistry, 75, 1126-1131.
[Ohtake 2008b] Ohtake, Y.; Maruko, A.; Ohishi, N.; Kawaguchi, M.; Satoh, T.; Ohkubo, Y. Effect of retinoic acid on transglutaminase and ornithine decarboxylase activities during liver regeneration (2008), Cell Biochem. Funct., 26, 359-365 .
[Ehrnstroem 2008b] Ehrnstroem, R.A.; Bjursten, L.M.; Ljungberg, O.; Veress, B.; Haglund, M.E.; Lindstroem, C.G.; Andersson, T. Dietary supplementation with carbonate increases expression of ornithine decarboxylase and proliferation in gastric mucosa in a rat model of gastric cancer (2008), Int. J. Cancer, 122, 727-733 .